mannose-1D-myo-Inositol 1-phosphate (cpd16887) in ModelSEED biochemistry

formula C12H21O14P, charge -2

BiGG manmi1p__D

Formed in:
- H2O + 0.01 mannose-inositol phosphorylceramide, ceramide-1 (24C), yeast-specific <=> H+ + Ceramide-1 Sphinganine:n-C24:0) + mannose-1D-myo-Inositol 1-phosphate (rxn13353)
- H2O + 0.01 mannose-inositol phosphorylceramide, ceramide-1 (26C), yeast-specific <=> H+ + Ceramide-1 Sphinganine:n-C26:0) + mannose-1D-myo-Inositol 1-phosphate (rxn13354)
- H2O + 0.01 mannose-inositol phosphorylceramide, ceramide-2 (24C), yeast-specific <=> H+ + Ceramide-2 Phytosphingosine:n-C24:0) + mannose-1D-myo-Inositol 1-phosphate (rxn13355)
- H2O + 0.01 mannose-inositol phosphorylceramide, ceramide-2 (26C), yeast-specific <=> H+ + Ceramide-2 Phytosphingosine:n-C26:0) + mannose-1D-myo-Inositol 1-phosphate (rxn13356)
- H2O + 0.01 mannose-inositol phosphorylceramide, ceramide-3 (24C), yeast-specific <=> H+ + Ceramide-3 Phytosphingosine:n-C24:0OH) + mannose-1D-myo-Inositol 1-phosphate (rxn13357)
- H2O + 0.01 mannose-inositol phosphorylceramide, ceramide-3 (26C) <=> H+ + Ceramide-3 Phytosphingosine:n-C26:0OH) + mannose-1D-myo-Inositol 1-phosphate (rxn13358)